gfra1a (ZFIN:ZDB-GENE-010226-2)
Organism: Danio rerio
Type: Gene Ontology causal activity model

Annotated activities:
- gfra1a has MAP kinase kinase kinase activity [direct assay: PMID 28467503]
- gfra1a acts causally upstream of or within protein-containing complex assembly [physical interaction: PMID 29889908]
- gfra1a acts causally upstream of or within enteric nervous system development [mutant phenotype: PMID 14660438]
- gfra1a has protein binding; input gdnfa [physical interaction: PMID 28467503]